Pathway: S-adenosyl-L-methionine biosynthesis
Organism: Salmonella paratyphi A (strain AKU_12601)

Class: Amino-acid biosynthesis

Sub-pathway: S-adenosyl-L-methionine from L-methionine
Step 1 of 1: S-adenosylmethionine synthase, gene metK (SSPA2752), UniProt B5BFP7, EC 2.5.1.6
  L-methionine + ATP + H2O = S-adenosyl-L-methionine + phosphate + diphosphate [RHEA:21080]
  Cofactors: Mg(2+), K(+)
  Location: Cytoplasm
  Function: Catalyzes the formation of S-adenosylmethionine (AdoMet) from methionine and ATP. The overall synthetic reaction is composed of two sequential steps, AdoMet formation and the subsequent tripolyphosphate hydrolysis which occurs prior to release of AdoMet from the enzyme.
  Evidence for the pathway: by sequence model
